Pathway figure: NOD signaling pathways
Paper: Emerging Significance of NLRs in Inflammatory Bowel Disease. Beckley K. Davis, et al. Inflamm Bowel Dis. ;20(12):2412-2432. PMC4396872, F3
Automatic matches of the figure's words to Homo sapiens gene names (unchecked): NOD2, MAVS, TRAF3, IRF3, XIAP, IRF7, TAB2, TAB3
Automatic matches of the figure's words to Mus musculus gene names (unchecked): Nod2, Mavs, Traf3, Irf3, Xiap, Irf7, Tab2, Tab3

Caption: NOD signaling pathways. The current model suggests that NOD proteins are kept in an inhibited state possibly through autoinhibition or through protein–protein interactions. The mechanisms of the release of inhibition (step 1) are not well understood, but may require the exchange of deoxyadenosine diphosphate for deoxyadenosine triphosphate and ligand binding (step 2). RIP2 is then recruited through homotypic CARD:CARD interactions to a large macromolecular complex termed the NODosome (step 3). Ultimately, RIP2 autophosphorylates at tyrosine X. Active RIP2 is then K63-ubiquitinated on lysine 209 through the E3 ligases cIAP1, cIAP2, and XIAP. XIAP recruits the linear ubiquitin chain assembly complex LUBAC. The TAK1:TAB complex is recruited to the activated ubiquitinated RIP2 protein and undergoes autophosphorylation and K63-linked ubiquitination. This complex then promotes the activation of the IKK complex. IKKγ/NEMO is K63-linked ubiquitinated allowing for the phosphorylation of IKKα and IKKβ. The catalytic subunits of IKK then phosphorylate IĸBα, which leads to its degradation through K48-linked ubiquitin-mediated proteosomal degradation. The release of inhibition allows for NF-ĸB to translocate into the nucleus to activate gene transcription. NOD-dependent activation of RIP2 can also activate MKK through the TAK1:TAB protein complex. Activation of this pathway leads to the mobilization of the activator protein 1 family of transcription factors. Additionally, the interferon regulatory factor pathway can be activated through TNF receptor associated factor 3. The interferon regulatory factor pathway is less well understood. NOD2 can also activate the autophagic response, which is dependent on RIP and the MAPK pathway.
